Curated chemical-gene interactions, Comparative Toxicogenomics Database
Organism: Gallus gallus

Interactions in context:
- the compound binds to and results in increased activity of ESR1 protein (PMID 33049310)

Compound: Dibutyl Phthalate (MeSH D003993)
